Guaiacol
Bos taurus, Comparative Toxicogenomics Database, MeSH D006139

Interactions in context:
- Guaiacol promotes the reaction [gamma-Aminobutyric Acid results in increased activity of [GABRA1 protein binds to GABRB1 protein]] (PMID 14664509)
